MNXR157598: Galactolipid galactosyltransferase(20:5(5Z,8Z,11Z,14Z,17Z)/16:1(9Z))

Reaction: 1,2-Diacyl-sn-glycerol(14:0/16:0) (MNXM1091498) + Digalactosyl-diacylglycerol(20:5(5Z,8Z,11Z,14Z,17Z)/16:1(9Z)) (MNXM1092845) = 1,2-Diacyl-3-O-galactosyl-sn-glycerol(14:0/16:0) (MNXM1093362) + 1,2-Diacyl-3-O-galactosyl-sn-glycerol(20:5(5Z,8Z,11Z,14Z,17Z)/16:1(9Z)) (MNXM1093378)
Not balanced or not checked.
Compounds:
- 1,2-Diacyl-sn-glycerol(14:0/16:0) (MNXM1091498; biggM:12dgr140160)
- Digalactosyl-diacylglycerol(20:5(5Z,8Z,11Z,14Z,17Z)/16:1(9Z)) (MNXM1092845; biggM:dgdg205n31619Z)
- 1,2-Diacyl-3-O-galactosyl-sn-glycerol(14:0/16:0) (MNXM1093362; biggM:mgdg140160)
- 1,2-Diacyl-3-O-galactosyl-sn-glycerol(20:5(5Z,8Z,11Z,14Z,17Z)/16:1(9Z)) (MNXM1093378; biggM:mgdg205n31619Z)

The same reaction in each source database:
- BiGG GGGT_EPA_HDE_1_h (Galactolipid galactosyltransferase(20:5(5Z,8Z,11Z,14Z,17Z)/16:1(9Z))): 1,2-Diacyl-sn-glycerol(14:0/16:0) + Digalactosyl-diacylglycerol(20:5(5Z,8Z,11Z,14Z,17Z)/16:1(9Z)) = 1,2-Diacyl-3-O-galactosyl-sn-glycerol(14:0/16:0) + 1,2-Diacyl-3-O-galactosyl-sn-glycerol(20:5(5Z,8Z,11Z,14Z,17Z)/16:1(9Z))
- BiGG GGGT_EPA_HDE_3_c (Galactolipid galactosyltransferase(20:5(5Z,8Z,11Z,14Z,17Z)/16:1(9Z))): 1,2-Diacyl-sn-glycerol(14:0/16:0) + Digalactosyl-diacylglycerol(20:5(5Z,8Z,11Z,14Z,17Z)/16:1(9Z)) = 1,2-Diacyl-3-O-galactosyl-sn-glycerol(20:5(5Z,8Z,11Z,14Z,17Z)/16:1(9Z)) + 1,2-Diacyl-3-O-galactosyl-sn-glycerol(14:0/16:0)
